MNXR172548: reaction in the MetaNetX namespace

Reaction: CMP + H(+) + phosphatidyl-N-methylethanolamine = CDP-N-methylethanolamine + 1,2-Diacyl-sn-glycerol
Mass and charge balanced.
Compounds:
- CMP (MNXM1103302; chebi:60377), C9H12N3O8P, charge -2, SMILES NC1=NC(=O)N([C@@H]2O[C@H](COP(=O)([O-])[O-])[C@@H](O)[C@H]2O)C=C1
- H(+) (MNXM1; mnx:PROTON), H, charge 1, SMILES [H+]
- phosphatidyl-N-methylethanolamine (MNXM741386; chebi:15958), C8H14NO8P*2, charge 0, SMILES [*]C(=O)OCC(COP(=O)(O)OCCNC)OC([*])=O
- CDP-N-methylethanolamine (MNXM3941; chebi:57547), C12H21N4O11P2, charge -1, SMILES C[NH2+]CCOP(=O)([O-])OP(=O)([O-])OC[C@H]1O[C@@H](N2C=CC(N)=NC2=O)[C@H](O)[C@@H]1O
- 1,2-Diacyl-sn-glycerol (MNXM738563; sabiorkM:2130), C5H6O5*2, charge 0, SMILES [*]C(=O)OCC(CO)OC([*])=O
EC numbers: 2.7.8

The same reaction in each source database:
- SABIO-RK 14715: 1,2-Diacyl-sn-glycerol + CDP-N-methylethanolamine = CMP + Phosphatidyl-N-methylethanolamine
